Regulated entity: TEAD2
Type: protein
Organism: Homo sapiens
Identifier: Q15562
Protein name: Transcriptional enhancer factor TEF-4

Curated causal relations that act on it:
WWTR1 (WW domain-containing transcription regulator protein 1) up-regulates TEAD2 by binding.
  Evidence (PMID 23431053; Homo sapiens; YAP/TAZ mainly bind to the transcription factors TEAD1??4 to regulate genes involved in cell proliferation and cell death.): When dephosphorylated, yap/taz enter nuclei and induce gene transcription by interacting with transcription factors tead14.

YAP1 (Transcriptional coactivator YAP1) up-regulates TEAD2 by binding.
  Evidence (PMID 23431053; Homo sapiens; Crystallographic data revealed that the N-terminal TEAD-binding domain of YAP wraps around a globular structure formed by the C-terminal domains of TEAD1, 2 and 4.): When dephosphorylated, yap/taz enter nuclei and induce gene transcription by interacting with transcription factors tead14.